# ferric-chelate reductase [NAD(P)H]
KEGG ortholog K18915
Symbol: feR
EC: 1.16.1.10

Functional classification:
- KEGG Orthology (KO) > Not Included in Pathway or Brite > Unclassified: metabolism > Enzymes with EC numbers
- Enzymes > 1. Oxidoreductases > 1.16  Oxidizing metal ions > 1.16.1  With NAD+ or NADP+ as acceptor > 1.16.1.10  ferric-chelate reductase [NAD(P)H]

Cross-references:
- COG: COG1853

References:
- Vadas A et al. Identification and characterization of a novel ferric reductase from the hyperthermophilic Archaeon Archaeoglobus fulgidus. J Biol Chem 274:36715-21 (1999) doi:10.1074/jbc.274.51.36715
